Organism: Haemophilus influenzae (strain PittGG)

Member: Bifunctional protein FolD, gene folD (CGSHiGG_06985), UniProt A5UHL4, EC 1.5.1.5, 3.5.4.9
  (6R)-5,10-methylene-5,6,7,8-tetrahydrofolate + NADP(+) = (6R)-5,10-methenyltetrahydrofolate + NADPH [RHEA:22812]
  (6R)-5,10-methenyltetrahydrofolate + H2O = (6R)-10-formyltetrahydrofolate + H(+) [RHEA:23700]
  Function: Catalyzes the oxidation of 5,10-methylenetetrahydrofolate to 5,10-methenyltetrahydrofolate and then the hydrolysis of 5,10-methenyltetrahydrofolate to 10-formyltetrahydrofolate.
  Evidence for the pathway: by sequence model
Member: Serine hydroxymethyltransferase, gene glyA (CGSHiGG_07995), UniProt A5UI33, EC 2.1.2.1
  (6R)-5,10-methylene-5,6,7,8-tetrahydrofolate + glycine + H2O = (6S)-5,6,7,8-tetrahydrofolate + L-serine [RHEA:15481]
  Cofactors: pyridoxal 5'-phosphate
  Location: Cytoplasm
  Function: Catalyzes the reversible interconversion of serine and glycine with tetrahydrofolate (THF) serving as the one-carbon carrier. This reaction serves as the major source of one-carbon groups required for the biosynthesis of purines, thymidylate, methionine, and other important biomolecules. Also exhibits THF-independent aldolase activity toward beta-hydroxyamino acids, producing glycine and aldehydes, via a retro-aldol mechanism.
  Evidence for the pathway: by sequence model

Pathway: tetrahydrofolate interconversion (one-carbon metabolism) in Haemophilus influenzae (strain PittGG).
